Reaction: ATP:D-ribose-5-phosphate adenylyltransferase
KEGG reaction R11553

[Equation]
ATP + D-Ribose 5-phosphate <=> Diphosphate + ADP-ribose

[Compounds]
ATP (C00002, C10H16N5O13P3)
Diphosphate (C00013, H4P2O7)
D-Ribose 5-phosphate (C00117, C5H11O8P)
ADP-ribose (C00301, C15H23N5O14P2)

[Substrate-product pairs]
D-Ribose 5-phosphate / ADP-ribose (RC00002)

[Enzymes]
ADP-D-ribose pyrophosphorylase (EC 2.7.7.96)

[Orthologs]
ADP-ribose diphosphatase / 8-oxo-dGDP phosphatase / ADP-D-ribose pyrophosphorylase (NUDT5, K13987): human NUDT5

[Cross-references]
RHEA: 50251
